Candidate Mus musculus genes, from OCR of the figure and alias matching: Ada, mc, Aal, Ng

Caption: Deletion of the NAD+ de novo pathway genes, nadABC, in M. bovis and M. tuberculosis. A. NAD+biosynthetic and salvage pathways. NadA, NadB, and NadC enzymes are unique to the NAD+de novo biosynthesis pathway, while the two last enzymes, NadD and NadE, are common to both the de novo and the salvage NAD+ pathways. The salvage pathway decomposes NAD+ into nicotinamide (NAm) or NMN, or converts NAm from the media to nicotinic acid mononucleotide (NAMN) using 2 enzymes, PncA and PncB. The enzymes and intermediates involved in this study are indicated in bold. B.Southern analysis of M. bovis ΔnadABC and M. tuberculosis ΔnadABC transductants. The diagram shows the replacement of the nadABC operon in M. bovis by a hygromycin resistance gene (hyg) using specialized transduction. Southern analysis of the genomic DNA from wt and ΔnadABC mutants, digested with BamH1, confirmed the replacement of the nadABC genes by hyg in M. bovis and M. tuberculosis.
Paper: NAD+ Auxotrophy is Bacteriocidal for the Tubercle Bacilli. Catherine Vilchèze, et al. Mol Microbiol. ;76(2):365-377. PMC2945688, F1
Pathway figure: Deletion of the NAD+ de novo pathway genes, nadABC, in M
